Organism: Homo sapiens
Assembly: Heterotetramer

Components:
1. PDGFB (Platelet-derived growth factor subunit B, UniProt P01127), 1 copy
2. PDGFA (Platelet-derived growth factor subunit A, UniProt P04085), 1 copy
3. PDGFRB (Platelet-derived growth factor receptor beta, UniProt P09619), 1 copy
4. PDGFRA (Platelet-derived growth factor receptor alpha, UniProt P16234), 1 copy

Disease: Myeloid neoplasms associated with eosinophilia and abnormality of PDGFRA, PDGFRB or FGFR1 [MONDO:0015688]; Infantile myofibromatosis (IM) [MONDO:0016824]: a rare benign soft tissue tumor characterized by the development of nodules in the skin, striated muscles, bones, and in exceptional cases, visceral organs, leading to a broad spectrum of clinical symptoms. IM contains myofibroblasts.; Meningioma [MONDO:0016642]: a mostly benign primary tumor of the meninges (arachnoid cap cells), usually located in the supratentorial compartment, commonly appearing in the sixth and seventh decade of life, clinically silent in most cases or causing hyperostosis close to the tumor and resulting in focal bulging and localized pain in less than 10% of cases. Additional features may include headache, seizures, gradual personality changes (apathy and dementia), anosmia, impaired vision, exophthalmos, hearing loss, ataxia, dysmetria, hypotonia, nystagmus, and rarely spontaneous bleeding.; Dermatofibrosarcoma protuberans (DFSP) [MONDO:0011934]: a rare infiltrating soft tissue sarcoma, generally of low grade malignancy, arising from the dermis of the skin and characteristically associated with a specific chromosomal translocation t(17;22). DFSP can present at any age, including infancy and childhood, but usually presents in the 2nd to 5th decade of life. Between 85 and 90% of tumors are low grade lesions, with the remainder classified as the high grade fibrosarcomatous (FS) type. The lesions typically present as an indurated pink or violet-red plaque or nodular mass on the trunk, proximal extremities, or head and neck region. Growth tends to be slow with local infiltration into deeper tissues and a propensity for local recurrence after excision. However, metastases are rare. Occurrence is sporadic.; Bilateral striopallidodentate calcinosis (Idiopathic basal ganglia calcification) [MONDO:0008947]: Bilateral striopallidodentate calcinosis (BSPDC, also erroneously called Fahr disease) is characterized by the accumulation of calcium deposits in different brain regions, particularly the basal ganglia and dentate nucleus, and is often associated with neurodegeneration.; Hypereosinophilic syndrome [EFO:1001467]: constitutes a rare and heterogeneous group of disorders, defined as persistent and marked blood eosinophilia and/or tissue eosinophilia associated with a wide range of clinical manifestations reflecting eosinophil-induced tissue/organ damage.; Gastrointestinal stromal tumor (GIST) [MONDO:0011719]: the most common mesenchymal neoplasm of the gastrointestinal (GI) tract, typically presenting in adults over the age of 40 (mean age 63), and only rarely in children, in various regions of the GI tract, most commonly the stomach or small intestine but also less commonly in the esophagus, appendix, rectum and colon. GISTs can be asymptomatic or present with various non-specific signs, depending on the location and size of tumor, such as loss of appetite, anemia, weight loss, fatigue, abdominal discomfort or fullness, nausea, vomiting, as well as an abdominal mass, blood in stool, and intestinal obstruction.
EC: 2.7.10.1
Reactome: R-HSA-389076, R-HSA-389077
ChEMBL targets: CHEMBL2095189
Evidence: biological system reconstruction evidence based on paralogy evidence used in manual assertion (ECO:0005546)
References: PMID 15207811

Complex: PDGF receptor alpha-beta - PDGF-AB complex
Complex Portal accession: CPX-2892
Also called: PDGFRA-PDGFRB-PDGFA-PDGFB heterotetramer; PDGFRA-PDGFRB-PDGFA-PDGFB complex; PDGFR alpha-beta - PDGF-AB heterotetramer; PDGFR alpha-beta - PDGF-AB complex; PDGFR receptor alpha-beta - PDGF-AB heterotetramer

Platelet-derived growth factor (PDGF) receptors alpha and beta (PDGFRalpha-beta) that are activated by their bound ligand, PDGF-AB. PDGFRalpha-beta is a tyrosine-protein kinase that acts as a cell-surface receptor for PDGF-AB, and its related C- and D-chains, PDGFC (Q9NRA1) and PDGFD (Q9GZP0). It autophosphorylates on multiple tyrosines upon ligand binding initiating several signalling cascades and phosphorylation of downstream targets. Growth factor that plays an essential role in the regulation of embryonic development, cell proliferation, cell migration, survival and chemotaxis. Potent mitogen for cells of mesenchymal origin. Required for normal proliferation and recruitment of pericytes and vascular smooth muscle cells in the central nervous system, skin, lung, heart and placenta. Required for normal blood vessel development, and for normal development of kidney glomeruli. Plays an important role in wound healing.

Properties: Heterotetramer, consisting of a dimeric ligand, PDGF-AB (CPX-1875), and two receptor subunits, PDGFRalpha and PDGFRbeta, that dimerise upon ligand binding. It is unknown which ligand subunits interact with which receptor subunits in this heterotetramer.

Gene Ontology: platelet-derived growth factor receptor binding (GO:0005161); platelet-derived growth factor receptor-beta signaling pathway (GO:0035791); growth factor activity (GO:0008083); platelet-derived growth factor receptor-alpha signaling pathway (GO:0035790); platelet-derived growth factor receptor-ligand complex (GO:1990270); peptidyl-tyrosine autophosphorylation (GO:0038083); platelet-derived growth factor beta-receptor activity (GO:0005019); platelet-derived growth factor alpha-receptor activity (GO:0005018)